Caption: Cholesterol-mediated regulation of innate and adaptive immune-cell subsets. Cholesterol and its oxysterol derivatives shape lineage-specific phenotypes across the tumor immune landscape. T cell. Membrane cholesterol supports TCR nanoclustering and immunological synapse organization, thereby strengthening T-cell activation and cytotoxic effector function [20, 108]. Macrophage. Intracellular sterol balance regulates macrophage inflammatory states: excess free cholesterol can reinforce pro-inflammatory programs, whereas tumor-driven cholesterol efflux (including ABCA1/ABCG1-dependent pathways) promotes tumor-associated macrophage reprogramming toward immunosuppressive phenotypes [81, 109]. Dendritic cell(DC). Oxysterol–LXR signaling modulates dendritic-cell maturation, antigen uptake, and inflammatory responsiveness, thereby influencing antigen presentation and T-cell priming [110]. NK cell. In hepatocellular carcinoma models, cholesterol accumulation in NK cells enhances lipid-raft assembly, activating-receptor signaling, and cytotoxic effector programs [83]. B cell. Membrane cholesterol influences B-cell receptor compartmentalization and signaling, and cholesterol-enriched lipid rafts help organize B–T cell interactions and CD40 signaling platforms, with downstream effects on humoral immune responses [111–113]. Treg cell. Cholesterol metabolic remodeling (including cholesterol esterification pathways) influences Treg abundance and suppressive function in a context-dependent manner, with implications for tumor immune suppression [114–116]. Neutrophil. Oxysterols regulate neutrophil recruitment and inflammatory programs (for example, through CXCR2-linked chemotactic signaling), thereby shaping tumor-associated neutrophil functions within the TME [77, 117]. Collectively, these mechanisms highlight cholesterol metabolism as a context-dependent, cell-type-specific regulator of both innate and adaptive immunity within the tumor microenvironment
Paper: Targeting cholesterol-driven immunometabolism in cancer: from molecular circuits to clinical translation. Qiang Ma, et al. Mol Cancer. 2026;25(NA). PMC13104250, F4
Pathway figure: Cholesterol-mediated regulation of innate and adaptive immune-cell subsets
